Ortholog: lipid A ethanolaminephosphotransferase
KEGG ortholog K03760
Symbol: eptA, pmrC
EC: 2.7.8.43

Reactions catalysed:
* Phosphatidylethanolamine + KDO2-lipid A <=> Diacylglycerol + KDO2-lipid A 1-(2-aminoethyl diphosphate) (R11555)
* Phosphatidylethanolamine + KDO2-lipid A <=> Diacylglycerol + KDO2-lipid A 4'-(2-aminoethyl diphosphate) (R11556)
* Phosphatidylethanolamine + KDO2-lipid A 1-(2-aminoethyl diphosphate) <=> Diacylglycerol + KDO2-lipid A 1,4'-bis(2-aminoethyl diphosphate) (R11557)
* Phosphatidylethanolamine + 1-Dephospho-KDO2-lipid A <=> Diacylglycerol + 1-PEtN-KDO2-lipid A (R12202)

Pathways:
* Lipopolysaccharide biosynthesis (map00540)
* Metabolic pathways (map01100)
* Cationic antimicrobial peptide (CAMP) resistance (map01503)

Modules:
* KDO2-lipid A modification pathway (M00867)

Functional classification:
* KEGG Orthology (KO) > Brite Hierarchies > Protein families: metabolism > Lipopolysaccharide biosynthesis proteins
* Enzymes > 2. Transferases > 2.7  Transferring phosphorus-containing groups > 2.7.8  Transferases for other substituted phosphate groups > 2.7.8.43  lipid A phosphoethanolamine transferase
* Lipopolysaccharide biosynthesis proteins > Lipid A

Genes in model organisms:
* Escherichia coli K-12 MG1655: eptA
* Pseudomonas aeruginosa PAO1: PA1972, PA3310

Cross-references:
* COG: COG2194

References:
* Lee H et al. The PmrA-regulated pmrC gene mediates phosphoethanolamine modification of lipid A and polymyxin resistance in Salmonella enterica. J Bacteriol 186:4124-33 (2004) doi:10.1128/JB.186.13.4124-4133.2004
